Regulatory mechanism of neutrophil extracellular traps in cancer biological behavior
The regulatory mechanism of neutrophil extracellular traps in cancer biological behavior. Hui Wang, et al. Cell Biosci. 2021;11:193. PMC8579641, F1

Molecular pathway of NETosis stimulated by various agonists. Many agonists which can induce the formation of NETs are described, including LPS, PMA, HMGB1, G-CSF, IL-8 and CTSC

Possible Homo sapiens genes, matched automatically to the figure's text: CTSC, TLR4, CXCR2, SYK, SRC, TNF, HMGB1, RIPK1
